Targeting B-cell activation
New Molecular Targets in Mantle Cell lymphoma. Samir Parekh, et al. Semin Cancer Biol. ;21(5):335-346. PMC3217176, Fig. 2

Targeting B-cell activation. The B-cell receptor signaling pathway is initiated through phosphorylation of co-receptors Igα (CD79a) and Igβ (CD79b), recruiting the tyrosine kinase SYK. In turn, SYK phosphorylates several downstream kinases including BTK and PI3Kδ. BAFF receptor signaling involves cross-talk with BCR and also results in activation of NFκB. Targeted inhibitors used in clinical trials are shown.

Text mining of the figure suggests these Homo sapiens genes: PIK3CD, PRKCB, PIK3R6, PRKCD, PIK3CB, PIK3CA, PIK3R4, PIK3CG, PIK3R5, PRKD3, PIK3R3, BTK, PRKCE, PRKCQ, PRKCA, PRKCZ, PRKCI, BCR, TNFSF13B, PRKCH, PRKCG
